phenylglycidol
Mus musculus, Comparative Toxicogenomics Database, MeSH C497968

Interactions in context:
- NFE2L2 protein results in decreased susceptibility to phenylglycidol (PMID 20932822)
